ModelSEED biochemistry: reactions without an EC number (Published Model) (part 7 of 8)

1253 reactions.

1,2-Diacyl-sn-glycerol (1,2-di-(9Z)-octadecenoyl, 18:1(9Z)/18:1(9Z)) + 1-(11Z)-octadecenoyl,2-(11Z)-octadecenoyl-sn-glycerol 3-phosphate <=> 1-octadec-11-enoyl-sn-glycerol 3-phosphate + Triacylglycerol (18:1(9Z)/18:1(9Z)/18:1(11Z))
  phospholipid: diacylglycerol acyltransferase (18:1(11Z)), rxn35078; not balanced as written (CPDFORMERROR)
1,2-Diacyl-sn-glycerol (1,2-di-(9Z)-octadecenoyl, 18:1(9Z)/18:1(9Z)) + 1-(9Z)-octadecenoyl,2-(11Z)-octadecenoyl-sn-glycerol 3-phosphate <=> 1-octadec-9-enoyl-sn-glycerol 3-phosphate + Triacylglycerol (18:1(9Z)/18:1(9Z)/18:1(11Z))
  phospholipid: diacylglycerol acyltransferase (18:1(11Z)), rxn35079; not balanced as written (CPDFORMERROR)
1-Hexadecanoyl-2-(9Z-octadecenoyl)-sn-glycero-3-phosphate + 1,2-Diacyl-sn-glycerol (1,2-di-(9Z)-octadecenoyl, 18:1(9Z)/18:1(9Z)) <=> 1-hexadecanoyl-sn-glycerol 3-phosphate + Triacylglycerol (18:1(9Z)/18:1(9Z)/18:1(9Z))
  phospholipid: diacylglycerol acyltransferase (18:1(9Z)), rxn35080; not balanced as written (CPDFORMERROR)
1,2-Diacyl-sn-glycerol (1,2-di-(9Z)-octadecenoyl, 18:1(9Z)/18:1(9Z)) + 1-octadecanoyl,2-(9Z)-octadecenoyl-sn-glycerol 3-phosphate <=> 1-octadecanoyl-sn-glycerol 3-phosphate + Triacylglycerol (18:1(9Z)/18:1(9Z)/18:1(9Z))
  phospholipid: diacylglycerol acyltransferase (18:1(9Z)), rxn35081; not balanced as written (CPDFORMERROR)
1,2-Diacyl-sn-glycerol (1,2-di-(9Z)-octadecenoyl, 18:1(9Z)/18:1(9Z)) + 1-(11Z)-octadecenoyl,2-(9Z)-octadecenoyl-sn-glycerol 3-phosphate <=> 1-octadec-11-enoyl-sn-glycerol 3-phosphate + Triacylglycerol (18:1(9Z)/18:1(9Z)/18:1(9Z))
  phospholipid: diacylglycerol acyltransferase (18:1(9Z)), rxn35082; not balanced as written (CPDFORMERROR)
1,2-Diacyl-sn-glycerol (1,2-di-(9Z)-octadecenoyl, 18:1(9Z)/18:1(9Z)) + 1,2-di-(9Z)-octadecenoyl-sn-glycerol 3-phosphate <=> 1-octadec-9-enoyl-sn-glycerol 3-phosphate + Triacylglycerol (18:1(9Z)/18:1(9Z)/18:1(9Z))
  phospholipid: diacylglycerol acyltransferase (18:1(9Z)), rxn35083; not balanced as written (CPDFORMERROR)
coniferonyl-coa + Sulfoquinovosyldiacylglycerol (1-(11Z)-octadecenoyl,2-hexadecanoyl, 18:1(11Z)/16:0) <=> CoA + 2'-O-all-cis-5,9,12,15-octadecatetraenoyl-sulfoquinovosyldiacylglycerol (2'-18:4(5,9,12,15)/18:1(11Z)/16:0)
  sulfolipid 2'-O-acyltransferase (2'-18:3(5,9,12,15)/18:1(11Z)/16:0), rxn35084; not balanced as written (CPDFORMERROR)
coniferonyl-coa + Sulfoquinovosyldiacylglycerol (1-(9Z)-octadecenoyl,2-hexadecanoyl, 18:1(9Z)/16:0) <=> CoA + 2'-O-all-cis-5,9,12,15-octadecatetraenoyl-sulfoquinovosyldiacylglycerol (2'-18:4(5,9,12,15)/18:1(9Z)/16:0)
  sulfolipid 2'-O-acyltransferase (2'-18:4(5,9,12,15)/18:1(9Z)/16:0), rxn35085; not balanced as written (CPDFORMERROR)
pinolenyl-coa + Sulfoquinovosyldiacylglycerol (1-(11Z)-octadecenoyl,2-hexadecanoyl, 18:1(11Z)/16:0) <=> CoA + 2'-O-all-cis-5,9,12-octadecatrienoyl-sulfoquinovosyldiacylglycerol (2'-18:3(5,9,12)/18:1(11Z)/16:0)
  sulfolipid 2'-O-acyltransferase (2'-18:3(5,9,12)/18:1(11Z)/16:0), rxn35086; not balanced as written (CPDFORMERROR)
pinolenyl-coa + Sulfoquinovosyldiacylglycerol (1-(9Z)-octadecenoyl,2-hexadecanoyl, 18:1(9Z)/16:0) <=> CoA + 2'-O-all-cis-5,9,12-octadecatrienoyl-sulfoquinovosyldiacylglycerol (2'-18:3(5,9,12)/18:1(9Z)/16:0)
  sulfolipid 2'-O-acyltransferase (2'-18:3(5,9,12)/18:1(9Z)/16:0), rxn35087; not balanced as written (CPDFORMERROR)
UDP-6-sulfoquinovose + 1,2-Diacyl-sn-glycerol dihexadecanoyl <=> UDP + H+ + Sulfoquinovosyldiacylglycerol (dihexadecanoyl, n-C16:0)
  sulfolipid synthase (16:0/16:0), rxn35088; not balanced as written (CPDFORMERROR)
UDP-6-sulfoquinovose + 1,2-Diacyl-sn-glycerol (1-(11Z)-octadecenoyl,2-hexadecanoyl, 18:1(11Z)/16:0) <=> UDP + H+ + Sulfoquinovosyldiacylglycerol (1-(11Z)-octadecenoyl,2-hexadecanoyl, 18:1(11Z)/16:0)
  sulfolipid synthase (18:1(11Z)/16:0), rxn35089; not balanced as written (CPDFORMERROR)
UDP-6-sulfoquinovose + 1,2-Diacyl-sn-glycerol (1-(9Z)-octadecenoyl,2-hexadecanoyl, 18:1(9Z)/16:0) <=> UDP + H+ + Sulfoquinovosyldiacylglycerol (1-(9Z)-octadecenoyl,2-hexadecanoyl, 18:1(9Z)/16:0)
  sulfolipid synthase (18:1(9Z)/16:0), rxn35090; not balanced as written (CPDFORMERROR)
4 NADPH + O2 + Oxidizedferredoxin + Sulfoquinovosyldiacylglycerol (1-(9Z,12Z)-octadecadienoyl,2-hexadecanoyl, 18:2(9Z,12Z)/16:0) <=> 2 H2O + 4 NADP + Reducedferredoxin + Sulfoquinovosyldiacylglycerol (1-(9Z,12Z,15Z)-octadecatrienoyl,2-hexadecanoyl, 18:3(9Z,12Z,15Z)/16:0)
  omega-3 desaturase (18:3(9Z,12Z,15Z)/16:0) (SQDG), rxn35091; not balanced as written (CPDFORMERROR)
4 NADPH + O2 + Oxidizedferredoxin + Sulfoquinovosyldiacylglycerol (1-(9Z)-octadecenoyl,2-hexadecanoyl, 18:1(9Z)/16:0) <=> 2 H2O + 4 NADP + Reducedferredoxin + Sulfoquinovosyldiacylglycerol (1-(9Z,12Z)-octadecadienoyl,2-hexadecanoyl, 18:2(9Z,12Z)/16:0)
  omega-6 desaturase (18:2(9Z,12Z)/16:0) (SQDG), rxn35092; not balanced as written (CPDFORMERROR)
H2O + Triacylglycerol (16:0/18:1(11Z)/16:0) <=> H+ + Palmitate + 1,2-Diacyl-sn-glycerol (1-hexadecanoyl,2-(11Z)-octadecenoyl, 16:0/18:1(11Z))
  triacylglycerol acylhydrolase (16:0/18:1(11Z)/16:0), rxn35093; not balanced as written (CPDFORMERROR)
H2O + Triacylglycerol (16:0/18:1(11Z)/18:0) <=> H+ + ocdca + 1,2-Diacyl-sn-glycerol (1-hexadecanoyl,2-(11Z)-octadecenoyl, 16:0/18:1(11Z))
  triacylglycerol acylhydrolase (16:0/18:1(11Z)/18:0), rxn35094; not balanced as written (CPDFORMERROR)
H2O + Triacylglycerol (16:0/18:1(11Z)/18:1(11Z)) <=> H+ + octadecenoate + 1,2-Diacyl-sn-glycerol (1-hexadecanoyl,2-(11Z)-octadecenoyl, 16:0/18:1(11Z))
  triacylglycerol acylhydrolase (16:0/18:1(11Z)/18:1(11Z)), rxn35095; not balanced as written (CPDFORMERROR)
H2O + Triacylglycerol (16:0/18:1(11Z)/18:1(9Z)) <=> H+ + 1,2-Diacyl-sn-glycerol (1-hexadecanoyl,2-(11Z)-octadecenoyl, 16:0/18:1(11Z)) + octadecenoate (18:1(9Z))
  triacylglycerol acylhydrolase (16:0/18:1(11Z)/18:1(9Z)), rxn35096; not balanced as written (CPDFORMERROR)
H2O + Triacylglycerol (16:0/18:1(11Z)/18:3(5Z,9Z,12Z)) <=> H+ + 1,2-Diacyl-sn-glycerol (1-hexadecanoyl,2-(11Z)-octadecenoyl, 16:0/18:1(11Z)) + pinolenic acid (18:3(5Z,9Z,12Z))
  triacylglycerol acylhydrolase (16:0/18:1(11Z)/18:3(5Z,9Z,12Z)), rxn35097; not balanced as written (CPDFORMERROR)
H2O + Triacylglycerol (16:0/18:1(11Z)/18:4(5Z,9Z,12Z,15Z)) <=> 1,2-Diacyl-sn-glycerol (1-hexadecanoyl,2-(11Z)-octadecenoyl, 16:0/18:1(11Z)) + coniferonic acid (18:4(5Z,9Z,12Z,15Z))
  triacylglycerol acylhydrolase (16:0/18:1(11Z)/18:4(5Z,9Z,12Z,15Z)), rxn35098; not balanced as written (CPDFORMERROR)
H2O + Triacylglycerol (16:0/18:1(9Z)/16:0) <=> H+ + Palmitate + 1,2-Diacyl-sn-glycerol (1-hexadecanoyl,2-(9Z)-octadecenoyl, 16:0/18:1(9Z))
  triacylglycerol acylhydrolase (16:0/18:1(9Z)/16:0), rxn35099; not balanced as written (CPDFORMERROR)
H2O + Triacylglycerol (16:0/18:1(9Z)/18:0) <=> H+ + ocdca + 1,2-Diacyl-sn-glycerol (1-hexadecanoyl,2-(9Z)-octadecenoyl, 16:0/18:1(9Z))
  triacylglycerol acylhydrolase (16:0/18:1(9Z)/18:0), rxn35100; not balanced as written (CPDFORMERROR)
H2O + Triacylglycerol (16:0/18:1(9Z)/18:1(11Z)) <=> H+ + octadecenoate + 1,2-Diacyl-sn-glycerol (1-hexadecanoyl,2-(9Z)-octadecenoyl, 16:0/18:1(9Z))
  triacylglycerol acylhydrolase (16:0/18:1(9Z)/18:1(11Z)), rxn35101; not balanced as written (CPDFORMERROR)
H2O + Triacylglycerol (16:0/18:1(9Z)/18:1(9Z)) <=> H+ + 1,2-Diacyl-sn-glycerol (1-hexadecanoyl,2-(9Z)-octadecenoyl, 16:0/18:1(9Z)) + octadecenoate (18:1(9Z))
  triacylglycerol acylhydrolase (16:0/18:1(9Z)/18:1(9Z)), rxn35102; not balanced as written (CPDFORMERROR)
H2O + Triacylglycerol (16:0/18:1(9Z)/18:3(5Z,9Z,12Z)) <=> H+ + 1,2-Diacyl-sn-glycerol (1-hexadecanoyl,2-(9Z)-octadecenoyl, 16:0/18:1(9Z)) + pinolenic acid (18:3(5Z,9Z,12Z))
  triacylglycerol acylhydrolase (16:0/18:1(9Z)/18:3(5Z,9Z,12Z)), rxn35103; not balanced as written (CPDFORMERROR)
H2O + Triacylglycerol (16:0/18:1(9Z)/18:4(5Z,9Z,12Z,15Z)) <=> 1,2-Diacyl-sn-glycerol (1-hexadecanoyl,2-(9Z)-octadecenoyl, 16:0/18:1(9Z)) + coniferonic acid (18:4(5Z,9Z,12Z,15Z))
  triacylglycerol acylhydrolase (16:0/18:1(9Z)/18:4(5Z,9Z,12Z,15Z)), rxn35104; not balanced as written (CPDFORMERROR)
H2O + Triacylglycerol (18:0/18:1(9Z)/16:0) <=> H+ + Palmitate + 1,2-Diacyl-sn-glycerol (1-octadecanoyl,2-(9Z)-octadecenoyl, 18:0/18:1(9Z))
  triacylglycerol acylhydrolase (18:0/18:1(9Z)/16:0), rxn35105; not balanced as written (CPDFORMERROR)
H2O + Triacylglycerol (18:0/18:1(9Z)/18:0) <=> H+ + ocdca + 1,2-Diacyl-sn-glycerol (1-octadecanoyl,2-(9Z)-octadecenoyl, 18:0/18:1(9Z))
  triacylglycerol acylhydrolase (18:0/18:1(9Z)/18:0), rxn35106; not balanced as written (CPDFORMERROR)
H2O + Triacylglycerol (18:0/18:1(9Z)/18:1(11Z)) <=> H+ + octadecenoate + 1,2-Diacyl-sn-glycerol (1-octadecanoyl,2-(9Z)-octadecenoyl, 18:0/18:1(9Z))
  triacylglycerol acylhydrolase (18:0/18:1(9Z)/18:1(11Z)), rxn35107; not balanced as written (CPDFORMERROR)
H2O + Triacylglycerol (18:0/18:1(9Z)/18:1(9Z)) <=> H+ + 1,2-Diacyl-sn-glycerol (1-octadecanoyl,2-(9Z)-octadecenoyl, 18:0/18:1(9Z)) + octadecenoate (18:1(9Z))
  triacylglycerol acylhydrolase (18:0/18:1(9Z)/18:1(9Z)), rxn35108; not balanced as written (CPDFORMERROR)
H2O + Triacylglycerol (18:0/18:1(9Z)/18:3(5Z,9Z,12Z)) <=> H+ + 1,2-Diacyl-sn-glycerol (1-octadecanoyl,2-(9Z)-octadecenoyl, 18:0/18:1(9Z)) + pinolenic acid (18:3(5Z,9Z,12Z))
  triacylglycerol acylhydrolase (18:0/18:1(9Z)/18:3(5Z,9Z,12Z)), rxn35109; not balanced as written (CPDFORMERROR)
H2O + Triacylglycerol (18:0/18:1(9Z)/18:4(5Z,9Z,12Z,15Z)) <=> 1,2-Diacyl-sn-glycerol (1-octadecanoyl,2-(9Z)-octadecenoyl, 18:0/18:1(9Z)) + coniferonic acid (18:4(5Z,9Z,12Z,15Z))
  triacylglycerol acylhydrolase (18:0/18:1(9Z)/18:4(5Z,9Z,12Z,15Z)), rxn35110; not balanced as written (CPDFORMERROR)
H2O + Triacylglycerol (18:1(11Z)/18:1(11Z)/16:0) <=> H+ + Palmitate + 1,2-Diacyl-sn-glycerol (1,2-di-(11Z)-octadecenoyl, 18:1(11Z)/18:1(11Z))
  triacylglycerol acylhydrolase (18:1(11Z)/18:1(11Z)/16:0), rxn35111; not balanced as written (CPDFORMERROR)
H2O + Triacylglycerol (18:1(11Z)/18:1(11Z)/18:0) <=> H+ + ocdca + 1,2-Diacyl-sn-glycerol (1,2-di-(11Z)-octadecenoyl, 18:1(11Z)/18:1(11Z))
  triacylglycerol acylhydrolase (18:1(11Z)/18:1(11Z)/18:0), rxn35112; not balanced as written (CPDFORMERROR)
H2O + Triacylglycerol (18:1(11Z)/18:1(11Z)/18:1(11Z)) <=> H+ + octadecenoate + 1,2-Diacyl-sn-glycerol (1,2-di-(11Z)-octadecenoyl, 18:1(11Z)/18:1(11Z))
  triacylglycerol acylhydrolase (18:1(11Z)/18:1(11Z)/18:1(11Z)), rxn35113; not balanced as written (CPDFORMERROR)
H2O + Triacylglycerol (18:1(11Z)/18:1(11Z)/18:1(9Z)) <=> H+ + 1,2-Diacyl-sn-glycerol (1,2-di-(11Z)-octadecenoyl, 18:1(11Z)/18:1(11Z)) + octadecenoate (18:1(9Z))
  triacylglycerol acylhydrolase (18:1(11Z)/18:1(11Z)/18:1(9Z)), rxn35114; not balanced as written (CPDFORMERROR)
H2O + Triacylglycerol (18:1(11Z)/18:1(11Z)/18:3(5Z,9Z,12Z)) <=> H+ + 1,2-Diacyl-sn-glycerol (1,2-di-(11Z)-octadecenoyl, 18:1(11Z)/18:1(11Z)) + pinolenic acid (18:3(5Z,9Z,12Z))
  triacylglycerol acylhydrolase (18:1(11Z)/18:1(11Z)/18:3(5Z,9Z,12Z)), rxn35115; not balanced as written (CPDFORMERROR)
H2O + Triacylglycerol (18:1(11Z)/18:1(11Z)/18:4(5Z,9Z,12Z,15Z)) <=> 1,2-Diacyl-sn-glycerol (1,2-di-(11Z)-octadecenoyl, 18:1(11Z)/18:1(11Z)) + coniferonic acid (18:4(5Z,9Z,12Z,15Z))
  triacylglycerol acylhydrolase (18:1(11Z)/18:1(11Z)/18:4(5Z,9Z,12Z,15Z)), rxn35116; not balanced as written (CPDFORMERROR)
H2O + Triacylglycerol (18:1(11Z)/18:1(9Z)/16:0) <=> H+ + Palmitate + 1,2-Diacyl-sn-glycerol (1-(11Z)-octadecenoyl,2-(9Z)-octadecenoyl, 18:1(11Z)/18:1(9Z))
  triacylglycerol acylhydrolase (18:1(11Z)/18:1(9Z)/16:0), rxn35117; not balanced as written (CPDFORMERROR)
H2O + Triacylglycerol (18:1(11Z)/18:1(9Z)/18:0) <=> H+ + ocdca + 1,2-Diacyl-sn-glycerol (1-(11Z)-octadecenoyl,2-(9Z)-octadecenoyl, 18:1(11Z)/18:1(9Z))
  triacylglycerol acylhydrolase (18:1(11Z)/18:1(9Z)/18:0), rxn35118; not balanced as written (CPDFORMERROR)
H2O + Triacylglycerol (18:1(11Z)/18:1(9Z)/18:1(11Z)) <=> H+ + octadecenoate + 1,2-Diacyl-sn-glycerol (1-(11Z)-octadecenoyl,2-(9Z)-octadecenoyl, 18:1(11Z)/18:1(9Z))
  triacylglycerol acylhydrolase (18:1(11Z)/18:1(9Z)/18:1(11Z)), rxn35119; not balanced as written (CPDFORMERROR)
H2O + Triacylglycerol (18:1(11Z)/18:1(9Z)/18:1(9Z)) <=> H+ + 1,2-Diacyl-sn-glycerol (1-(11Z)-octadecenoyl,2-(9Z)-octadecenoyl, 18:1(11Z)/18:1(9Z)) + octadecenoate (18:1(9Z))
  triacylglycerol acylhydrolase (18:1(11Z)/18:1(9Z)/18:1(9Z)), rxn35120; not balanced as written (CPDFORMERROR)
H2O + Triacylglycerol (18:1(11Z)/18:1(9Z)/18:3(5Z,9Z,12Z)) <=> H+ + 1,2-Diacyl-sn-glycerol (1-(11Z)-octadecenoyl,2-(9Z)-octadecenoyl, 18:1(11Z)/18:1(9Z)) + pinolenic acid (18:3(5Z,9Z,12Z))
  triacylglycerol acylhydrolase (18:1(11Z)/18:1(9Z)/18:3(5Z,9Z,12Z)), rxn35121; not balanced as written (CPDFORMERROR)
H2O + Triacylglycerol (18:1(11Z)/18:1(9Z)/18:4(5Z,9Z,12Z,15Z)) <=> 1,2-Diacyl-sn-glycerol (1-(11Z)-octadecenoyl,2-(9Z)-octadecenoyl, 18:1(11Z)/18:1(9Z)) + coniferonic acid (18:4(5Z,9Z,12Z,15Z))
  triacylglycerol acylhydrolase (18:1(11Z)/18:1(9Z)/18:4(5Z,9Z,12Z,15Z)), rxn35122; not balanced as written (CPDFORMERROR)
H2O + Triacylglycerol (18:1(9Z)/18:1(11Z)/16:0) <=> H+ + Palmitate + 1,2-Diacyl-sn-glycerol (1-(9Z)-octadecenoyl,2-(11Z)-octadecenoyl, 18:1(9Z)/18:1(11Z))
  triacylglycerol acylhydrolase (18:1(9Z)/18:1(11Z)/16:0), rxn35123; not balanced as written (CPDFORMERROR)
H2O + Triacylglycerol (18:1(9Z)/18:1(11Z)/18:0) <=> H+ + ocdca + 1,2-Diacyl-sn-glycerol (1-(9Z)-octadecenoyl,2-(11Z)-octadecenoyl, 18:1(9Z)/18:1(11Z))
  triacylglycerol acylhydrolase (18:1(9Z)/18:1(11Z)/18:0), rxn35124; not balanced as written (CPDFORMERROR)
H2O + Triacylglycerol (18:1(9Z)/18:1(11Z)/18:1(11Z)) <=> H+ + octadecenoate + 1,2-Diacyl-sn-glycerol (1-(9Z)-octadecenoyl,2-(11Z)-octadecenoyl, 18:1(9Z)/18:1(11Z))
  triacylglycerol acylhydrolase (18:1(9Z)/18:1(11Z)/18:1(11Z)), rxn35125; not balanced as written (CPDFORMERROR)
H2O + Triacylglycerol (18:1(9Z)/18:1(11Z)/18:1(9Z)) <=> H+ + 1,2-Diacyl-sn-glycerol (1-(9Z)-octadecenoyl,2-(11Z)-octadecenoyl, 18:1(9Z)/18:1(11Z)) + octadecenoate (18:1(9Z))
  triacylglycerol acylhydrolase (18:1(9Z)/18:1(11Z)/18:1(9Z)), rxn35126; not balanced as written (CPDFORMERROR)
H2O + Triacylglycerol (18:1(9Z)/18:1(11Z)/18:3(5Z,9Z,12Z)) <=> H+ + 1,2-Diacyl-sn-glycerol (1-(9Z)-octadecenoyl,2-(11Z)-octadecenoyl, 18:1(9Z)/18:1(11Z)) + pinolenic acid (18:3(5Z,9Z,12Z))
  triacylglycerol acylhydrolase (18:1(9Z)/18:1(11Z)/18:3(5Z,9Z,12Z)), rxn35127; not balanced as written (CPDFORMERROR)
H2O + Triacylglycerol (18:1(9Z)/18:1(11Z)/18:4(5Z,9Z,12Z,15Z)) <=> 1,2-Diacyl-sn-glycerol (1-(9Z)-octadecenoyl,2-(11Z)-octadecenoyl, 18:1(9Z)/18:1(11Z)) + coniferonic acid (18:4(5Z,9Z,12Z,15Z))
  triacylglycerol acylhydrolase (18:1(9Z)/18:1(11Z)/18:4(5Z,9Z,12Z,15Z)), rxn35128; not balanced as written (CPDFORMERROR)
H2O + Triacylglycerol (18:1(9Z)/18:1(9Z)/16:0) <=> H+ + Palmitate + 1,2-Diacyl-sn-glycerol (1,2-di-(9Z)-octadecenoyl, 18:1(9Z)/18:1(9Z))
  triacylglycerol acylhydrolase (18:1(9Z)/18:1(9Z)/16:0), rxn35129; not balanced as written (CPDFORMERROR)
H2O + Triacylglycerol (18:1(9Z)/18:1(9Z)/18:0) <=> H+ + ocdca + 1,2-Diacyl-sn-glycerol (1,2-di-(9Z)-octadecenoyl, 18:1(9Z)/18:1(9Z))
  triacylglycerol acylhydrolase (18:1(9Z)/18:1(9Z)/18:0), rxn35130; not balanced as written (CPDFORMERROR)
H2O + Triacylglycerol (18:1(9Z)/18:1(9Z)/18:1(11Z)) <=> H+ + octadecenoate + 1,2-Diacyl-sn-glycerol (1,2-di-(9Z)-octadecenoyl, 18:1(9Z)/18:1(9Z))
  triacylglycerol acylhydrolase (18:1(9Z)/18:1(9Z)/18:1(11Z)), rxn35131; not balanced as written (CPDFORMERROR)
H2O + Triacylglycerol (18:1(9Z)/18:1(9Z)/18:1(9Z)) <=> H+ + 1,2-Diacyl-sn-glycerol (1,2-di-(9Z)-octadecenoyl, 18:1(9Z)/18:1(9Z)) + octadecenoate (18:1(9Z))
  triacylglycerol acylhydrolase (18:1(9Z)/18:1(9Z)/18:1(9Z)), rxn35132; not balanced as written (CPDFORMERROR)
H2O + Triacylglycerol (18:1(9Z)/18:1(9Z)/18:3(5Z,9Z,12Z)) <=> H+ + 1,2-Diacyl-sn-glycerol (1,2-di-(9Z)-octadecenoyl, 18:1(9Z)/18:1(9Z)) + pinolenic acid (18:3(5Z,9Z,12Z))
  triacylglycerol acylhydrolase (18:1(9Z)/18:1(9Z)/18:3(5Z,9Z,12Z)), rxn35133; not balanced as written (CPDFORMERROR)
H2O + Triacylglycerol (18:1(9Z)/18:1(9Z)/18:4(5Z,9Z,12Z,15Z)) <=> 1,2-Diacyl-sn-glycerol (1,2-di-(9Z)-octadecenoyl, 18:1(9Z)/18:1(9Z)) + coniferonic acid (18:4(5Z,9Z,12Z,15Z))
  triacylglycerol acylhydrolase (18:1(9Z)/18:1(9Z)/18:4(5Z,9Z,12Z,15Z)), rxn35134; not balanced as written (CPDFORMERROR)
3 S-Adenosyl-L-methionine + diacylglycerolhomoserine (16:0/18:1(11Z)) <=> 3 S-Adenosyl-homocysteine + 3 H+ + diacylglyceryl-N,N,N-trimethylhomoserine (16:0/18:1(11Z))
  betaine lipid synthase (trimethylase) (16:0/18:1(11Z)), rxn35135; not balanced as written (CPDFORMERROR)
3 S-Adenosyl-L-methionine + diacylglycerolhomoserine (16:0/18:1(9Z)) <=> 3 S-Adenosyl-homocysteine + 3 H+ + diacylglyceryl-N,N,N-trimethylhomoserine (16:0/18:1(9Z))
  betaine lipid synthase (trimethylase) (16:0/18:1(9Z)), rxn35136; not balanced as written (CPDFORMERROR)
3 S-Adenosyl-L-methionine + diacylglycerolhomoserine (18:1(11Z)/18:1(11Z)) <=> 3 S-Adenosyl-homocysteine + 3 H+ + diacylglyceryl-N,N,N-trimethylhomoserine (18:1(11Z)/18:1(11Z))
  betaine lipid synthase (trimethylase) (18:1(11Z)/18:1(11Z)), rxn35137; not balanced as written (CPDFORMERROR)
3 S-Adenosyl-L-methionine + diacylglycerolhomoserine (18:1(11Z)/18:1(9Z)) <=> 3 S-Adenosyl-homocysteine + 3 H+ + diacylglyceryl-N,N,N-trimethylhomoserine (18:1(11Z)/18:1(9Z))
  betaine lipid synthase (trimethylase) (18:1(11Z)/18:1(9Z)), rxn35138; not balanced as written (CPDFORMERROR)
3 S-Adenosyl-L-methionine + diacylglycerolhomoserine (18:1(9Z)/18:1(11Z)) <=> 3 S-Adenosyl-homocysteine + 3 H+ + diacylglyceryl-N,N,N-trimethylhomoserine (18:1(9Z)/18:1(11Z))
  betaine lipid synthase (trimethylase) (18:1(9Z)/18:1(11Z)), rxn35139; not balanced as written (CPDFORMERROR)
3 S-Adenosyl-L-methionine + diacylglycerolhomoserine (18:1(9Z)/18:1(9Z)) <=> 3 S-Adenosyl-homocysteine + 3 H+ + diacylglyceryl-N,N,N-trimethylhomoserine (18:1(9Z)/18:1(9Z))
  betaine lipid synthase (trimethylase) (18:1(9Z)/18:1(9Z)), rxn35140; not balanced as written (CPDFORMERROR)
Oleoyl-CoA + L-2-Lysophosphatidylethanolamine <=> CoA + phosphatidylethanolamine (18:0/18:1(9Z))
  1-acylglycerophosphoethanolamine O-acyltransferase (18:0/18:1(9Z)), rxn35142; not balanced as written (CPDFORMERROR)
L-2-Lysophosphatidylethanolamine + linoleic coenzyme A <=> CoA + phosphatidylethanolamine (18:0/18:2(9Z,12Z))
  1-acylglycerophosphoethanolamine O-acyltransferase (18:0/18:2(9Z,12Z)), rxn35143; not balanced as written (CPDFORMERROR)
L-2-Lysophosphatidylethanolamine + pinolenyl-coa <=> CoA + phosphatidylethanolamine (18:0/18:3(5Z,9Z,12Z))
  1-acylglycerophosphoethanolamine O-acyltransferase (18:0/18:3(5Z,12Z,15Z)), rxn35144; not balanced as written (CPDFORMERROR)
L-2-Lysophosphatidylethanolamine + coniferonyl-coa <=> CoA + phosphatidylethanolamine (18:0/18:4(5Z,9Z,12Z,15Z))
  1-acylglycerophosphoethanolamine O-acyltransferase (18:0/18:4(5Z,9Z,12Z,15Z)), rxn35145; not balanced as written (CPDFORMERROR)
Oleoyl-CoA + 1-Acyl-sn-glycero-3-phosphoethanolamine (18:1(11Z)) <=> CoA + phosphatidylethanolamine (18:1(11Z)/18:1(9Z))
  1-acylglycerophosphoethanolamine O-acyltransferase (18:1(11Z)/18:1(9Z)), rxn35146; not balanced as written (CPDFORMERROR)
1-Acyl-sn-glycero-3-phosphoethanolamine (18:1(11Z)) + linoleic coenzyme A <=> CoA + phosphatidylethanolamine (18:1(11Z)/18:2(9Z,12Z))
  1-acylglycerophosphoethanolamine O-acyltransferase (18:1(11Z)/18:2(9Z,12Z)), rxn35147; not balanced as written (CPDFORMERROR)
1-Acyl-sn-glycero-3-phosphoethanolamine (18:1(11Z)) + pinolenyl-coa <=> CoA + phosphatidylethanolamine (18:1(11Z)/18:3(5Z,9Z,12Z))
  1-acylglycerophosphoethanolamine O-acyltransferase (18:1(11Z)/18:3(5Z,12Z,15Z)), rxn35148; not balanced as written (CPDFORMERROR)
1-Acyl-sn-glycero-3-phosphoethanolamine (18:1(11Z)) + coniferonyl-coa <=> CoA + phosphatidylethanolamine (18:1(11Z)/18:4(5Z,9Z,12Z,15Z))
  1-acylglycerophosphoethanolamine O-acyltransferase (18:1(11Z)/18:4(5Z,9Z,12Z,15Z)), rxn35149; not balanced as written (CPDFORMERROR)
Oleoyl-CoA + 1-Acyl-sn-glycero-3-phosphoethanolamine (18:1(9Z)) <=> CoA + phosphatidylethanolamine (18:1(9Z)/18:1(9Z))
  1-acylglycerophosphoethanolamine O-acyltransferase (18:1(9Z)/18:1(9Z)), rxn35150; not balanced as written (CPDFORMERROR)
1-Acyl-sn-glycero-3-phosphoethanolamine (18:1(9Z)) + linoleic coenzyme A <=> CoA + phosphatidylethanolamine (18:1(9Z)/18:2(9Z,12Z))
  1-acylglycerophosphoethanolamine O-acyltransferase (18:1(9Z)/18:2(9Z,12Z)), rxn35151; not balanced as written (CPDFORMERROR)
1-Acyl-sn-glycero-3-phosphoethanolamine (18:1(9Z)) + pinolenyl-coa <=> CoA + phosphatidylethanolamine (18:1(9Z)/18:3(5Z,9Z,12Z))
  1-acylglycerophosphoethanolamine O-acyltransferase (18:1(9Z)/18:3(5Z,12Z,15Z)), rxn35152; not balanced as written (CPDFORMERROR)
1-Acyl-sn-glycero-3-phosphoethanolamine (18:1(9Z)) + coniferonyl-coa <=> CoA + phosphatidylethanolamine (18:1(9Z)/18:4(5Z,9Z,12Z,15Z))
  1-acylglycerophosphoethanolamine O-acyltransferase (18:1(9Z)/18:4(5Z,9Z,12Z,15Z)), rxn35153; not balanced as written (CPDFORMERROR)
1-Acyl-sn-glycero-3-phosphoethanolamine (18:2(9Z,12Z)) + pinolenyl-coa <=> CoA + phosphatidylethanolamine (18:2(9Z,12Z)/18:3(5Z,9Z,12Z))
  1-acylglycerophosphoethanolamine O-acyltransferase (18:2(9Z,12Z)/18:3(5Z,12Z,15Z)), rxn35154; not balanced as written (CPDFORMERROR)
L-Inositol + CDP-1-(9Z)-octadecenoyl,2-hexadecanoyl-sn-glycerol <=> CMP + 2 H+ + 1-Phosphatidyl-D-myo-inositol (1-(11Z)-octadecenoyl,2-hexadecanoyl, 18:1(11Z)/16:0)
  CDP-diacylglycerol: myo-inositol 3-phosphatidyltransferase (18:1(11Z)/16:0), rxn35155; not balanced as written (CPDFORMERROR)
L-Inositol + CDP-1-(11Z)-octadecenoyl,2-hexadecanoyl-sn-glycerol <=> CMP + 2 H+ + 1-Phosphatidyl-D-myo-inositol (1-(9Z)-octadecenoyl,2-hexadecanoyl, 18:1(9Z)/16:0)
  CDP-diacylglycerol: myo-inositol 3-phosphatidyltransferase (18:1(9Z)/16:0), rxn35156; not balanced as written (CPDFORMERROR)
CTP + 3 H+ + 1-(11Z)-octadecenoyl,2-hexadecanoyl-sn-glycerol 3-phosphate <=> PPi + CDP-1-(9Z)-octadecenoyl,2-hexadecanoyl-sn-glycerol
  CDP-diacylglycerol synthetase (18:1(11Z)/16:0), rxn35157; not balanced as written (CPDFORMERROR)
CTP + 2 H+ + 1-(11Z)-octadecenoyl,2-hexadecanoyl-sn-glycerol 3-phosphate <=> PPi + CDP-1-(9Z)-octadecenoyl,2-hexadecanoyl-sn-glycerol
  CDP-diacylglycerol synthetase (18:1(11Z)/16:0), chloroplast, rxn35158; also called CDP-diacylglycerol synthetase (18:1(11Z)/16:0); not balanced as written (CPDFORMERROR); obsolete duplicate of rxn35157
CTP + 3 H+ + 1-(9Z)-octadecenoyl,2-hexadecanoyl-sn-glycerol 3-phosphate <=> PPi + CDP-1-(11Z)-octadecenoyl,2-hexadecanoyl-sn-glycerol
  CDP-diacylglycerol synthetase (18:1(9Z)/16:0), rxn35159; not balanced as written (CPDFORMERROR)
CTP + 2 H+ + 1-(9Z)-octadecenoyl,2-hexadecanoyl-sn-glycerol 3-phosphate <=> PPi + CDP-1-(11Z)-octadecenoyl,2-hexadecanoyl-sn-glycerol
  CDP-diacylglycerol synthetase (18:1(9Z)/16:0), chloroplast, rxn35160; also called CDP-diacylglycerol synthetase (18:1(9Z)/16:0); not balanced as written (CPDFORMERROR); obsolete duplicate of rxn35159
CDPethanolamine + 1,2-Diacyl-sn-glycerol (1-octadecanoyl,2-(9Z)-octadecenoyl, 18:0/18:1(9Z)) <=> CMP + H+ + phosphatidylethanolamine (18:0/18:1(9Z))
  CDP-ethanolamine: diacylglycerol ethanolamine phosphotransferase (18:0/18:1(9Z)), rxn35161; not balanced as written (CPDFORMERROR)
CDPethanolamine + 1,2-Diacyl-sn-glycerol (1-(11Z)-octadecenoyl,2-(9Z)-octadecenoyl, 18:1(11Z)/18:1(9Z)) <=> CMP + H+ + phosphatidylethanolamine (18:1(11Z)/18:1(9Z))
  CDP-ethanolamine: diacylglycerol ethanolamine phosphotransferase (18:1(11Z)/18:1(9Z)), rxn35162; not balanced as written (CPDFORMERROR)
CDPethanolamine + 1,2-Diacyl-sn-glycerol (1,2-di-(9Z)-octadecenoyl, 18:1(9Z)/18:1(9Z)) <=> CMP + H+ + phosphatidylethanolamine (18:1(9Z)/18:1(9Z))
  CDP-ethanolamine: diacylglycerol ethanolamine phosphotransferase (18:1(9Z)/18:1(9Z)), rxn35163; not balanced as written (CPDFORMERROR)
H2O + 1-Acyl-sn-glycero-3-phosphoethanolamine (18:1(11Z)) <=> H+ + Glycerophosphoethanolamine + octadecenoate
  lysophospholipase (18:1(11Z)), rxn35166; not balanced as written (CPDFORMERROR)
H2O + 1-Acyl-sn-glycero-3-phosphoethanolamine (18:1(9Z)) <=> H+ + Glycerophosphoethanolamine + octadecenoate (18:1(9Z))
  lysophospholipase (18:1(9Z)), rxn35167; not balanced as written (CPDFORMERROR)
H2O + 1-Acyl-sn-glycero-3-phosphoethanolamine (18:2(9Z,12Z)) <=> H+ + Glycerophosphoethanolamine + linoleic acid (all cis C18:2) n-6
  lysophospholipase (18:2(9Z,12Z)), rxn35168; not balanced as written (CPDFORMERROR)
4 NADPH + O2 + Oxidizedferredoxin + Phosphatidylglycerol (1-(11Z)-octadecenoyl,2-hexadecanoyl, 18:1(11Z)/16:0) <=> 2 H2O + 4 NADP + Reducedferredoxin + Phosphatidylglycerol (1-(11Z)-octadecenoyl,2-(3E)-hexadecenoyl, 18:1(11Z)/16:1(3E))
  phosphatidylglycerol palmitate-delta3t-desaturase (18:1(11Z)/16:1(3E)), rxn35169; not balanced as written (CPDFORMERROR)
4 NADPH + O2 + Oxidizedferredoxin + Phosphatidylglycerol (1-(9Z)-octadecenoyl,2-hexadecanoyl, 18:1(9Z)/16:0) <=> 2 H2O + 4 NADP + Reducedferredoxin + Phosphatidylglycerol (1-(9Z)-octadecenoyl,2-(3E)-hexadecenoyl, 18:1(9Z)/16:1(3E))
  phosphatidylglycerol palmitate-delta3t-desaturase (18:1(9Z)/16:1(3E)), rxn35170; not balanced as written (CPDFORMERROR)
4 NADPH + O2 + Oxidizedferredoxin + Phosphatidylglycerol (1-(9Z,12Z)-octadecadienoyl,2-hexadecanoyl, 18:2(9Z,12Z)/16:0) <=> 2 H2O + 4 NADP + Reducedferredoxin + Phosphatidylglycerol (1-(9Z,12Z)-octadecadienoyl,2-(3E)-hexadecenoyl, 18:2(9Z,12Z)/16:1(3E))
  phosphatidylglycerol palmitate-delta3t-desaturase (18:2(9Z,12Z)/16:1(3E)), rxn35171; not balanced as written (CPDFORMERROR)
4 NADPH + O2 + Oxidizedferredoxin + Phosphatidylglycerol (1-(9Z,12Z,15Z)-octadecatrienoyl,2-hexadecanoyl, 18:3(9Z,12Z,15Z)/16:0) <=> 2 H2O + 4 NADP + Reducedferredoxin + Phosphatidylglycerol (1-(9Z,12Z,15Z)-octadecatrienoyl,2-(3E)-hexadecenoyl, 18:3(9Z,12Z,15Z)/16:1(3E))
  phosphatidylglycerol palmitate-delta3t-desaturase (18:3(9Z,12Z,15Z)/16:1(3E)), rxn35172; not balanced as written (CPDFORMERROR)
H2O + Phosphatidylglycerophosphate (1-(11Z)-octadecenoyl,2-hexadecanoyl, 18:1(11Z)/16:0) <=> Phosphate + 2 H+ + Phosphatidylglycerol (1-(11Z)-octadecenoyl,2-hexadecanoyl, 18:1(11Z)/16:0)
  phosphatidylglycerol phosphate phosphatase (18:1(11Z)/16:0), rxn35173; not balanced as written (CPDFORMERROR)
H2O + Phosphatidylglycerophosphate (1-(11Z)-octadecenoyl,2-hexadecanoyl, 18:1(11Z)/16:0) <=> Phosphate + 2 H+ + Phosphatidylglycerol (1-(11Z)-octadecenoyl,2-hexadecanoyl, 18:1(11Z)/16:0)
  phosphatidylglycerol phosphate phosphatase (18:1(11Z)/16:0), chloroplast, rxn35174; also called phosphatidylglycerol phosphate phosphatase (18:1(11Z)/16:0); not balanced as written (CPDFORMERROR); obsolete duplicate of rxn35173
H2O + Phosphatidylglycerophosphate (1-(9Z)-octadecenoyl,2-hexadecanoyl, 18:1(9Z)/16:0) <=> Phosphate + 2 H+ + Phosphatidylglycerol (1-(9Z)-octadecenoyl,2-hexadecanoyl, 18:1(9Z)/16:0)
  phosphatidylglycerol phosphate phosphatase (18:1(9Z)/16:0), rxn35175; not balanced as written (CPDFORMERROR)
H2O + Phosphatidylglycerophosphate (1-(9Z)-octadecenoyl,2-hexadecanoyl, 18:1(9Z)/16:0) <=> Phosphate + 2 H+ + Phosphatidylglycerol (1-(9Z)-octadecenoyl,2-hexadecanoyl, 18:1(9Z)/16:0)
  phosphatidylglycerol phosphate phosphatase (18:1(9Z)/16:0), chloroplast, rxn35176; also called phosphatidylglycerol phosphate phosphatase (18:1(9Z)/16:0); not balanced as written (CPDFORMERROR); obsolete duplicate of rxn35175
Glycerol-3-phosphate + CDP-1-(9Z)-octadecenoyl,2-hexadecanoyl-sn-glycerol <=> CMP + Phosphatidylglycerophosphate (1-(11Z)-octadecenoyl,2-hexadecanoyl, 18:1(11Z)/16:0)
  phosphatidylglycerolphosphate synthase (18:1(11Z)/16:0), rxn35177; not balanced as written (CPDFORMERROR)
Glycerol-3-phosphate + CDP-1-(9Z)-octadecenoyl,2-hexadecanoyl-sn-glycerol <=> CMP + Phosphatidylglycerophosphate (1-(11Z)-octadecenoyl,2-hexadecanoyl, 18:1(11Z)/16:0)
  phosphatidylglycerolphosphate synthase (18:1(11Z)/16:0), chloroplast, rxn35178; also called phosphatidylglycerolphosphate synthase (18:1(11Z)/16:0); not balanced as written (CPDFORMERROR); obsolete duplicate of rxn35177
Glycerol-3-phosphate + CDP-1-(11Z)-octadecenoyl,2-hexadecanoyl-sn-glycerol <=> CMP + Phosphatidylglycerophosphate (1-(9Z)-octadecenoyl,2-hexadecanoyl, 18:1(9Z)/16:0)
  phosphatidylglycerolphosphate synthase (18:1(9Z)/16:0), rxn35179; not balanced as written (CPDFORMERROR)
Glycerol-3-phosphate + CDP-1-(11Z)-octadecenoyl,2-hexadecanoyl-sn-glycerol <=> CMP + Phosphatidylglycerophosphate (1-(9Z)-octadecenoyl,2-hexadecanoyl, 18:1(9Z)/16:0)
  phosphatidylglycerolphosphate synthase (18:1(9Z)/16:0), chloroplast, rxn35180; also called phosphatidylglycerolphosphate synthase (18:1(9Z)/16:0); not balanced as written (CPDFORMERROR); obsolete duplicate of rxn35179
4 NADPH + O2 + Oxidizedferredoxin + Phosphatidylglycerol (1-(9Z,12Z)-octadecadienoyl,2-hexadecanoyl, 18:2(9Z,12Z)/16:0) <=> 2 H2O + 4 NADP + Reducedferredoxin + Phosphatidylglycerol (1-(9Z,12Z,15Z)-octadecatrienoyl,2-hexadecanoyl, 18:3(9Z,12Z,15Z)/16:0)
  omega-3 desaturase (18:3(9Z,12Z,15Z)/16:0) (PG), rxn35181; not balanced as written (CPDFORMERROR)
4 NADPH + O2 + Oxidizedferredoxin + Phosphatidylglycerol (1-(9Z)-octadecenoyl,2-hexadecanoyl, 18:1(9Z)/16:0) <=> 2 H2O + 4 NADP + Reducedferredoxin + Phosphatidylglycerol (1-(9Z,12Z)-octadecadienoyl,2-hexadecanoyl, 18:2(9Z,12Z)/16:0)
  omega-6 desaturase (18:2(9Z,12Z)/16:0) (PG), rxn35182; not balanced as written (CPDFORMERROR)
H2O + phosphatidylethanolamine (18:0/18:1(9Z)) <=> H+ + L-2-Lysophosphatidylethanolamine + octadecenoate (18:1(9Z))
  phospholipase A2 (18:0/18:1(9Z)), rxn35183; not balanced as written (CPDFORMERROR)
H2O + phosphatidylethanolamine (18:0/18:2(9Z,12Z)) <=> H+ + L-2-Lysophosphatidylethanolamine + linoleic acid (all cis C18:2) n-6
  phospholipase A2 (18:0/18:2(9Z,12Z)), rxn35184; not balanced as written (CPDFORMERROR)
H2O + phosphatidylethanolamine (18:0/18:3(5Z,9Z,12Z)) <=> H+ + L-2-Lysophosphatidylethanolamine + pinolenic acid (18:3(5Z,9Z,12Z))
  phospholipase A2 (18:0/18:3(5Z,12Z,15Z)), rxn35185; not balanced as written (CPDFORMERROR)
H2O + phosphatidylethanolamine (18:0/18:4(5Z,9Z,12Z,15Z)) <=> L-2-Lysophosphatidylethanolamine + coniferonic acid (18:4(5Z,9Z,12Z,15Z))
  phospholipase A2 (18:0/18:4(5Z,9Z,12Z,15Z)), rxn35186; not balanced as written (CPDFORMERROR)
H2O + phosphatidylethanolamine (18:1(11Z)/18:1(9Z)) <=> H+ + 1-Acyl-sn-glycero-3-phosphoethanolamine (18:1(11Z)) + octadecenoate (18:1(9Z))
  phospholipase A2 (18:1(11Z)/18:1(9Z)), rxn35187; not balanced as written (CPDFORMERROR)
H2O + phosphatidylethanolamine (18:1(11Z)/18:2(9Z,12Z)) <=> H+ + 1-Acyl-sn-glycero-3-phosphoethanolamine (18:1(11Z)) + linoleic acid (all cis C18:2) n-6
  phospholipase A2 (18:1(11Z)/18:2(9Z,12Z)), rxn35188; not balanced as written (CPDFORMERROR)
H2O + phosphatidylethanolamine (18:1(11Z)/18:3(5Z,9Z,12Z)) <=> H+ + 1-Acyl-sn-glycero-3-phosphoethanolamine (18:1(11Z)) + pinolenic acid (18:3(5Z,9Z,12Z))
  phospholipase A2 (18:1(11Z)/18:3(5Z,12Z,15Z)), rxn35189; not balanced as written (CPDFORMERROR)
H2O + phosphatidylethanolamine (18:1(11Z)/18:4(5Z,9Z,12Z,15Z)) <=> 1-Acyl-sn-glycero-3-phosphoethanolamine (18:1(11Z)) + coniferonic acid (18:4(5Z,9Z,12Z,15Z))
  phospholipase A2 (18:1(11Z)/18:4(5Z,9Z,12Z,15Z)), rxn35190; not balanced as written (CPDFORMERROR)
H2O + phosphatidylethanolamine (18:1(9Z)/18:1(9Z)) <=> H+ + 1-Acyl-sn-glycero-3-phosphoethanolamine (18:1(9Z)) + octadecenoate (18:1(9Z))
  phospholipase A2 (18:1(9Z)/18:1(9Z)), rxn35191; not balanced as written (CPDFORMERROR)
H2O + phosphatidylethanolamine (18:1(9Z)/18:2(9Z,12Z)) <=> H+ + 1-Acyl-sn-glycero-3-phosphoethanolamine (18:1(9Z)) + linoleic acid (all cis C18:2) n-6
  phospholipase A2 (18:1(9Z)/18:2(9Z,12Z)), rxn35192; not balanced as written (CPDFORMERROR)
H2O + phosphatidylethanolamine (18:1(9Z)/18:3(5Z,9Z,12Z)) <=> H+ + 1-Acyl-sn-glycero-3-phosphoethanolamine (18:1(9Z)) + pinolenic acid (18:3(5Z,9Z,12Z))
  phospholipase A2 (18:1(9Z)/18:3(5Z,12Z,15Z)), rxn35193; not balanced as written (CPDFORMERROR)